ORC4: pathway-derived functional interactions
Reactome functional interaction network. Organism: Homo sapiens.

ORC4 acts on [activation] POLA1, POLA2, POLE, POLE2, POLE3, POLE4, PRIM1, PRIM2.
ORC4 is acted on by [activation, same complex, shared input] CDC6.
ORC4 is acted on by [activation, same complex] MCM8.
ORC4 is acted on by [catalysis, same complex, shared input] CDK2.
ORC4 is acted on by [catalysis] ATR, ATRIP.
ORC4 is functionally linked, without direction, to [same complex, shared input] CCNB1, CDC45, CDC7, CDK1, CDT1, CLSPN, DBF4, MCM10, MCM2, MCM3, MCM4, MCM5, MCM6, MCM7, ORC1, ORC2, ORC3, ORC5, ORC6, RPA1, RPA2, RPA3, RPA4.